# Asfivirus protein C129R
KEGG ortholog K26433
Symbol: C129R
EC: 3.1.4.-

[Functional classification]
* KEGG Orthology (KO) > Brite Hierarchies > Viral protein families > Viral proteins
* Viral proteins > dsDNA viruses > Asfivirus

[References]
* Yanez RJ et al. Analysis of the complete nucleotide sequence of African swine fever virus. Virology 208:249-78 (1995) PMID:11831707
* Dodantenna N et al. African Swine Fever Virus EP364R and C129R Target Cyclic GMP-AMP To Inhibit the cGAS-STING Signaling Pathway. J Virol 96:e0102222 (2022) PMID:35861515
